CERS3 (Homo sapiens): relations recorded in Comparative Toxicogenomics Database
This database curates links between chemicals and genes. Its gene-to-gene pairs are inferred by rule, often only because both genes are linked to the same chemical, so the cited papers may not show a direct effect.

CERS3 has its expression controlled by NOG [PMID 27188386].
CERS3 is affected by 2,3,7,8-tetrachlorodibenzodioxine [PMID 23152189]; 2-palmitoylglycerol [PMID 37199045]; CGP 52608 [PMID 28238834]; benzo[a]pyrene [PMID 27901495]; bisphenol A [PMID 31601247]; dorsomorphin [PMID 27188386]; fulvestrant [PMID 31601247]; sodium arsenite [PMID 34032870]; sodium dodecyl sulfate [PMID 29155129, 31734321]; valproic acid [PMID 29154799]; vorinostat [PMID 26272509, 27188386].
CERS3 is in a complex with RORA.